Organism: Campylobacter jejuni (strain RM1221)

Sub-pathway: 5-amino-1-(5-phospho-D-ribosyl)imidazole from N(2)-formyl-N(1)-(5-phospho-D-ribosyl)glycinamide
Step 1 of 2: Phosphoribosylformylglycinamidine synthase subunit PurL, gene purL (CJE1035), UniProt Q5HUK4, EC 6.3.5.3
  N(2)-formyl-N(1)-(5-phospho-beta-D-ribosyl)glycinamide + L-glutamine + ATP + H2O = 2-formamido-N(1)-(5-O-phospho-beta-D-ribosyl)acetamidine + L-glutamate + ADP + phosphate + H(+) [RHEA:17129]
  Location: Cytoplasm
  Evidence for the pathway: by sequence model

Sub-pathway: 5-amino-1-(5-phospho-D-ribosyl)imidazole-4-carboxamide from 5-amino-1-(5-phospho-D-ribosyl)imidazole-4-carboxylate
Step 1 of 2: Phosphoribosylaminoimidazole-succinocarboxamide synthase, gene purC (CJE0619), UniProt Q5HVQ1, EC 6.3.2.6
  5-amino-1-(5-phospho-D-ribosyl)imidazole-4-carboxylate + L-aspartate + ATP = (2S)-2-[5-amino-1-(5-phospho-beta-D-ribosyl)imidazole-4-carboxamido]succinate + ADP + phosphate + 2 H(+) [RHEA:22628]
  Evidence for the pathway: by sequence model

Sub-pathway: 5-formamido-1-(5-phospho-D-ribosyl)imidazole-4-carboxamide from 5-amino-1-(5-phospho-D-ribosyl)imidazole-4-carboxamide (10-formyl THF route)
Step 1 of 1: Bifunctional purine biosynthesis protein PurH, gene purH (CJE1033), UniProt Q5HUK6, EC 2.1.2.3, 3.5.4.10
  (6R)-10-formyltetrahydrofolate + 5-amino-1-(5-phospho-beta-D-ribosyl)imidazole-4-carboxamide = 5-formamido-1-(5-phospho-D-ribosyl)imidazole-4-carboxamide + (6S)-5,6,7,8-tetrahydrofolate [RHEA:22192]
  IMP + H2O = 5-formamido-1-(5-phospho-D-ribosyl)imidazole-4-carboxamide [RHEA:18445]
  Evidence for the pathway: by sequence model

Sub-pathway: IMP from 5-formamido-1-(5-phospho-D-ribosyl)imidazole-4-carboxamide
Step 1 of 1: Bifunctional purine biosynthesis protein PurH, gene purH (CJE1033), UniProt Q5HUK6, EC 2.1.2.3, 3.5.4.10
  (6R)-10-formyltetrahydrofolate + 5-amino-1-(5-phospho-beta-D-ribosyl)imidazole-4-carboxamide = 5-formamido-1-(5-phospho-D-ribosyl)imidazole-4-carboxamide + (6S)-5,6,7,8-tetrahydrofolate [RHEA:22192]
  IMP + H2O = 5-formamido-1-(5-phospho-D-ribosyl)imidazole-4-carboxamide [RHEA:18445]
  Evidence for the pathway: by sequence model

Sub-pathway: N(1)-(5-phospho-D-ribosyl)glycinamide from 5-phospho-alpha-D-ribose 1-diphosphate
Step 2 of 2: Phosphoribosylamine--glycine ligase, gene purD (CJE1387), UniProt Q5HTL1, EC 6.3.4.13
  5-phospho-beta-D-ribosylamine + glycine + ATP = N(1)-(5-phospho-beta-D-ribosyl)glycinamide + ADP + phosphate + H(+) [RHEA:17453]
  Cofactors: Mg(2+), Mn(2+)
  Evidence for the pathway: by sequence model

Pathway: IMP biosynthesis via de novo pathway (purine metabolism) in Campylobacter jejuni (strain RM1221).
